Reaction: H(+) + 2-chloro-3-methyl-maleylacetate = 2-chloro-3-methyl-dienelactone + H2O
Mass and charge balanced.
Compounds:
- H(+) (MNXM1; mnx:PROTON), H, charge 1, SMILES [H+]
- 2-chloro-3-methyl-maleylacetate (MNXM8055; metacycM:CPD-10846), C7H5ClO5, charge -2, SMILES C/C(C(=O)CC(=O)[O-])=C(\Cl)C(=O)[O-]
- 2-chloro-3-methyl-dienelactone (MNXM8054; metacycM:CPD-10848), C7H4ClO4, charge -1, SMILES CC1=C(Cl)C(=O)O/C1=C/C(=O)[O-]
- H2O (WATER; mnx:WATER), H2O, charge 0, SMILES [H]O[H]

The same reaction in each source database:
- MetaCyc: 2-chloro-3-methyl-dienelactone + H2O => 2-chloro-3-methyl-maleylacetate + H+
- ModelSEED: H2O + 2-chloro-3-methyl-dienelactone = H+ + 2-chloro-3-methyl-maleylacetate

Names: RXN-10108.c

Source identifiers: MetaCyc RXN-10108, ModelSEED rxn20860
MetaNetX MNXR116326
